# Acyl-[acyl-carrier-protein]--UDP-N-acetylglucosamine O-acyltransferase (gene LPXA, UniProt Q6G1J6, HMDBP13848); also called UDP-N-acetylglucosamine acyltransferase

Organism: Bartonella quintana str. Toulouse
EC: 2.3.1.129
Specific function: Involved in the biosynthesis of lipid A, a phosphorylated glycolipid that anchors the lipopolysaccharide to the outer membrane of the cell.
Domains: Hexapep; (PF00132), Acetyltransf_11 (PF13720)

## Associated metabolites
Lipopolysaccharide

## Pathways
Cationic antimicrobial peptide (CAMP) resistance (map01503); lipid IV(A) biosynthesis; Lipopolysaccharide biosynthesis (map00540)

## Gene Ontology
Biological process: lipid A biosynthetic process
Cellular component: cytoplasm
Molecular function: acyl-[acyl-carrier-protein]-UDP-N-acetylglucosamine O-acyltransferase activity

## References
PMID 15210978